homospermidine synthase
Rhea reaction RHEA:11236

Enzyme classification: EC 2.5.1.44, homospermidine synthase; EC 2.5.1.45, homospermidine synthase (spermidine-specific)
Equation: putrescine + spermidine = sym-homospermidine + propane-1,3-diamine
Participants:
- putrescine [1,4-butanediammonium]: CHEBI:326268; formula C4H14N2, charge 2; SMILES [NH3+]CCCC[NH3+]
- spermidine [spermidine(3+)]: CHEBI:57834; formula C7H22N3, charge 3; SMILES [NH3+]CCCC[NH2+]CCC[NH3+]
- sym-homospermidine [sym-homospermidinium(3+)]: CHEBI:57811; formula C8H24N3, charge 3; SMILES [NH3+]CCCC[NH2+]CCCC[NH3+]
- propane-1,3-diamine [trimethylenediaminium]: CHEBI:57484; formula C3H12N2, charge 2; SMILES [NH3+]CCC[NH3+]
Reaction SMILES (left to right): [NH3+]CCCC[NH3+].[NH3+]CCCC[NH2+]CCC[NH3+]>>[NH3+]CCCC[NH2+]CCCC[NH3+].[NH3+]CCC[NH3+]
Status: approved, chemically balanced.
Gene Ontology function: GO:0050514 homospermidine synthase (spermidine-specific) activity
Cross-references: MetaCyc 2.5.1.45-RXN; KEGG R01919
Comment: Published in: Ober, D., Tholl, D., Martin, W. and Hartmann, T. Homospermidine synthase of Rhodopseudomonas viridis: Substrate specificity and effects of the heterologously expressed enzyme on polyamine metabolism of Escherichia coli. J. Gen. Appl. Microbiol. 42 (1996) 411–419.

Enzymes curated in Swiss-Prot (5 proteins, 4 organisms):
- Blastochloris viridis (Rhodopseudomonas viridis): hss, Homospermidine synthase (O32323)
- Mesorhizobium japonicum (strain LMG 29417 / CECT 9101 / MAFF 303099) (Mesorhizobium loti (strain MAFF 303099)): hss, Homospermidine synthase (Q98H64)
- Senecio vernalis (Spring groundsel): Homospermidine synthase 2 (P60038); HSS1, Homospermidine synthase 1 (Q9SC13)
- Senecio vulgaris (Common groundsel): HSS1, Homospermidine synthase (Q9M4B0)

Literature: PMID:26776105, PMID:11117877, PMID:10611289
